Pathway: L-tryptophan biosynthesis
Organism: Mycolicibacterium gilvum (strain PYR-GCK) (Mycobacterium gilvum (strain PYR-GCK))

Class: Amino-acid biosynthesis

Sub-pathway: L-tryptophan from chorismate
Step 2 of 5: Anthranilate phosphoribosyltransferase, gene trpD (Mflv_2957), UniProt A4TBH5, EC 2.4.2.18
  N-(5-phospho-beta-D-ribosyl)anthranilate + diphosphate = 5-phospho-alpha-D-ribose 1-diphosphate + anthranilate [RHEA:11768]
  Cofactors: Mg(2+)
  Function: Catalyzes the transfer of the phosphoribosyl group of 5-phosphorylribose-1-pyrophosphate (PRPP) to anthranilate to yield N-(5'-phosphoribosyl)-anthranilate (PRA).
  Evidence for the pathway: by sequence model
Step 4 of 5: Indole-3-glycerol phosphate synthase, gene trpC (Mflv_3600), UniProt A4T9N5, EC 4.1.1.48
  1-(2-carboxyphenylamino)-1-deoxy-D-ribulose 5-phosphate + H(+) = (1S,2R)-1-C-(indol-3-yl)glycerol 3-phosphate + CO2 + H2O [RHEA:23476]
  Evidence for the pathway: by sequence model
